EC 3.2.1.143: poly(ADP-ribose) glycohydrolase (BRENDA) (part 5 of 6)
Reaction: (ADP-ribose)n + H2O = (ADP-ribose)n-1 + ADP-ribose

Protein in Sus scrofa: studied in [Tavassoli 1983, Abe 1996]
Substrates and products in Sus scrofa: poly(ADP-ribose)n + H2O -> ADP-ribose [Tavassoli 1983, Abe 1996]; (ADP-D-ribose)15 + H2O -> (ADP-ribose)14 + ADP-D-ribose [Abe 1996]
Metals and ions in Sus scrofa: KCl (50-100 mM, stimulates) [Abe 1996]; NaCl (50-100 mM, stimulates) [Abe 1996]
Activators (+) in Sus scrofa: 2-mercaptoethanol (10 mM, stimulates by 70%) [Tavassoli 1983]; dithiothreitol (10 mM, stimulates by 70%) [Tavassoli 1983]
Inhibitors (-) in Sus scrofa: 1-Naphthylamine (1 mM, 45% inhibition) [Tavassoli 1983]; 2-naphthalene sulfonic acid (5 mM, 26% inhibition) [Tavassoli 1983]; 2-Naphthylamine (1 mM, 50% inhibition) [Tavassoli 1983]; 4-amino-3-hydroxynaphthalene 1-sulfonic acid (5 m, 79% inhibition) [Tavassoli 1983]; 8-bromoadenosine 3',5'-monophosphate (5 mM, 13% inhibition) [Tavassoli 1983]; 8-methylaminoadenosine 3',5'-monophosphate (5 mM, 14% inhibition) [Tavassoli 1983]; adenine(5'-9)ribofuranoside (5 mM, 24% inhibition) [Tavassoli 1983]; adenosine 5'-carboxylic acid (5 mM, 26% inhibition) [Tavassoli 1983]; ADP-ribose [Tavassoli 1983]; CaCl2 (5 mM 86% inhibition) [Tavassoli 1983]; cAMP [Tavassoli 1983]; cyclic dAMP (5 mM, 34% inhibition) [Tavassoli 1983]; DNA (single-stranded DNA, no inhibition by double-stranded DNA) [Tavassoli 1983]; histone (histone H1, H2A, H2B and H3) [Tavassoli 1983]; MgCl2 (10 mM, 18% inhibition) [Tavassoli 1983]; N1-naphthylethanenediamine (5 mM, 70% inhibition) [Tavassoli 1983]; NaCl (400 mM, 75% inhibition) [Tavassoli 1983]; naphthylamine [Tavassoli 1983]; Poly(A) [Tavassoli 1983]; poly(I) [Tavassoli 1983]; poly(L-Arg) [Tavassoli 1983]; poly(L-Lys) [Tavassoli 1983]; poly(L-Orn) [Tavassoli 1983]; polyvinylsulfate [Tavassoli 1983]; protamine [Tavassoli 1983]; KCl (200 mM or more) [Abe 1996]; NaCl (200 mM or more) [Abe 1996]
Ki in Sus scrofa: 1 mM for 2-Naphthylamine [Tavassoli 1983]
KM in Sus scrofa: 0.0018 mM for Poly(ADP-ribose) (as monomer units) [Tavassoli 1983]; 0.0054 mM for (ADP-D-ribose)15 [Abe 1996]
Specific activity in Sus scrofa: 13.8 µmol/min/mg [Tavassoli 1983]; 32.1 µmol/min/mg [Abe 1996]
Localisation in Sus scrofa: nucleus [Abe 1996]
Source tissue in Sus scrofa: thymus [Tavassoli 1983]; testis [Abe 1996]
Subunits in Sus scrofa: monomer (1 * 58000, SDS-PAGE) [Abe 1996]
Molecular weight in Sus scrofa: 59000 Da (gel filtration) [Tavassoli 1983]; 51000 Da (gel filtration) [Abe 1996]; 58000 Da (1 * 58000, SDS-PAGE) [Abe 1996]
pH optimum in Sus scrofa: 7.5 [Tavassoli 1983]; 7.2 [Abe 1996]
pH range in Sus scrofa: 6-9 (the enzyme is active between pH 6 and 9) [Tavassoli 1983]; 6-8.5 (pH 6.0: about 50% of maximal activity, pH 8.5: about 35% of maximal activity) [Abe 1996]

Protein in Cavia porcellus: studied in [Maruta 1991, Tanuma 1986]
Substrates and products in Cavia porcellus: poly(ADP-ribose)n + H2O -> ADP-ribose [Maruta 1991, Tanuma 1986]
Metals and ions in Cavia porcellus: KCl (50-100 mM, stimulates poly(ADP-ribose) glycohydrolase I) [Maruta 1991]; NaCl (50-100 mM, stimulates poly(ADP-ribose) glycohydrolase I) [Maruta 1991]; KCl (50 mM, 1.4-1.5fold stimulation) [Tanuma 1986]; NaCl (50 mM, 1.4-1.5fold stimulation) [Tanuma 1986]
Activators (+) in Cavia porcellus: 2-mercaptoethanol (10 mM, 3fold stimulation) [Tanuma 1986]; dithiothreitol (10 mM, 3fold stimulation) [Tanuma 1986]
Inhibitors (-) in Cavia porcellus: ADP-ribose (inhibits poly(ADP-ribose) glycohydrolase II more strongly than poly(ADP-ribose) glycohydrolase I) [Maruta 1991]; cAMP (inhibits poly(ADP-ribose) glycohydrolase II more strongly than poly(ADP-ribose) glycohydrolase I) [Maruta 1991]; KCl (100 mM, 50% inhibition, poly(ADP-ribose) glycohydrolase II) [Maruta 1991]; NaCl (50-100 mM, poly(ADP-ribose) glycohydrolase II) [Maruta 1991]; (17-chloro-3b-hydroxy-androsta-5,16-diene)-succinyl-glutathione [Tanuma 1986]; adenosine 3':5'-cyclic monophosphate [Tanuma 1986]; ADP-ribose [Tanuma 1986]; CaCl2 (1.5 mM, 50% inhibition. 96% inhibition at 10 mM) [Tanuma 1986]; DNA (denatured; no inhibition by native DNA) [Tanuma 1986]; histone [Tanuma 1986]; KCl (200 mM or more) [Tanuma 1986]; NaCl (200 mM or more) [Tanuma 1986]
Ki in Cavia porcellus: 1.5 mM for CaCl2 [Tanuma 1986]
KM in Cavia porcellus: 0.00058 mM for (ADP-ribose)n (average chain length n = 27, poly(ADP-ribose) glycohydrolase I) [Maruta 1991]; 0.0011 mM for (ADP-ribose)n (average chain length n = 21, poly(ADP-ribose) glycohydrolase I) [Maruta 1991]; 0.002 mM for (ADP-ribose)n (average chain length n = 15, poly(ADP-ribose) glycohydrolase I) [Maruta 1991]; 0.0031 mM for (ADP-ribose)n (average chain length n = 27, poly(ADP-ribose) glycohydrolase II) [Maruta 1991]; 0.004 mM for (ADP-ribose)n (average chain length n = 21, poly(ADP-ribose) glycohydrolase II) [Maruta 1991]; 0.0045 mM for (ADP-ribose)n (average chain length n = 6.7, poly(ADP-ribose) glycohydrolase I) [Maruta 1991]; 0.0048 mM for (ADP-ribose)n (average chain length n = 15, poly(ADP-ribose) glycohydrolase II) [Maruta 1991]; 0.0066 mM for (ADP-ribose)n (average chain length n = 6.7, poly(ADP-ribose) glycohydrolase II) [Maruta 1991]; 0.0023 mM for (ADP-ribose)n [Tanuma 1986]
Specific activity in Cavia porcellus: 13.4 µmol/min/mg (poly(ADP-ribose) glycohydrolase II) [Maruta 1991]; 32.5 µmol/min/mg [Tanuma 1986]
Localisation in Cavia porcellus: cytoplasm (poly(ADP-ribose) glycohydrolase II) [Maruta 1991]; nucleus (poly(ADP-ribose) glycohydrolase I) [Maruta 1991]
Source tissue in Cavia porcellus: liver [Maruta 1991, Tanuma 1986]
Subunits in Cavia porcellus: monomer (1 * 59500, poly(ADP-ribose) glycohydrolase II, SDS-PAGE) [Maruta 1991]; monomer (1 * 75500, SDS-PAGE) [Tanuma 1986]
Molecular weight in Cavia porcellus: 57000 Da (poly(ADP-ribose) glycohydrolase II, gel filtration) [Maruta 1991]; 59500 Da (1 * 59500, poly(ADP-ribose) glycohydrolase II, SDS-PAGE) [Maruta 1991]; 72000 Da (gel filtration) [Tanuma 1986]; 75500 Da (1 * 75500, SDS-PAGE) [Tanuma 1986]
pH optimum in Cavia porcellus: 7 (poly(ADP-ribose) glycohydrolase I) [Maruta 1991]; 7.4 (poly(ADP-ribose) glycohydrolase II) [Maruta 1991]; 6.8-7 [Tanuma 1986]
pH range in Cavia porcellus: 6-8 (about 55% of maximal activity at pH 6.0 and 8.0) [Tanuma 1986]
pH stability in Cavia porcellus: 6-9 (optimal stability) [Maruta 1991]
Storage in Cavia porcellus: -20°C, stable for at least 6 months [Maruta 1991]
Purification in Cavia porcellus: cytoplasmic enzyme [Maruta 1991]

Protein in Deinococcus radiodurans: DR_B0099 (Q9RZM4) [Cho 2019]
Reaction and mechanism in Deinococcus radiodurans: (ADP-ribose)n + H2O = (ADP-ribose)n-1 + ADP-ribose (enzyme DrPARG possesses endoglycohydrolase activity toward poly-ADP-ribose (PAR). DrPARG acts in both exo- and endo-glycohydrolase modes) [Cho 2019]
Natural substrates and products in Deinococcus radiodurans: poly(ADP-ribose) + H2O -> ? [Cho 2019]
Substrates and products in Deinococcus radiodurans: enzyme DrPARG possesses endoglycohydrolase activity toward poly-ADP-ribose (PAR). DrPARG acts in both exo- and endo-glycohydrolase modes [Cho 2019]; poly(ADP-ribose) + H2O -> ? (enzyme-substrate binding complex structure analysis, overview) [Cho 2019]
KM in Deinococcus radiodurans: Michaelis-Menten kinetics [Cho 2019]; 0.00296 mM for Poly(ADP-ribose) (pH 7.5, 37°C, recombinant wild-type enzyme) [Cho 2019]; 0.00934 mM for Poly(ADP-ribose) (pH 7.5, 37°C, recombinant mutant T267R) [Cho 2019]; 0.01114 mM for Poly(ADP-ribose) (pH 7.5, 37°C, recombinant mutant T267K) [Cho 2019]
kcat in Deinococcus radiodurans: 181.4 s-1 for Poly(ADP-ribose) (pH 7.5, 37°C, recombinant mutant T267K) [Cho 2019]; 198.6 s-1 for Poly(ADP-ribose) (pH 7.5, 37°C, recombinant mutant T267R) [Cho 2019]; 266.4 s-1 for Poly(ADP-ribose) (pH 7.5, 37°C, recombinant wild-type enzyme) [Cho 2019]
kcat/KM in Deinococcus radiodurans: 16284 mM-1 s-1 for Poly(ADP-ribose) (pH 7.5, 37°C, recombinant mutant T267K) [Cho 2019]; 21263 mM-1 s-1 for Poly(ADP-ribose) (pH 7.5, 37°C, recombinant mutant T267R) [Cho 2019]; 90000 mM-1 s-1 for Poly(ADP-ribose) (pH 7.5, 37°C, recombinant wild-type enzyme) [Cho 2019]
Function in Deinococcus radiodurans: malfunction (disruption of DrPARG expression causes accumulation of endogenous poly-ADP-ribose (PAR) and compromises recovery from UV radiation damage. Endogenous PAR levels in Deinococcus radiodurans are elevated after UV irradiation, indicating that the prokaryotic PARylation may be involved in resistance to genotoxic stresses) [Cho 2019]; CD spectra of enzyme DrPARG in the absence and presence of ADP-ribose exhibit increased proportion of alpha-helices and beta-strands from 11.78% and 30.37% to 15.10% and 33.52%, respectively, which suggests that conformational changes occur during the binding of ADP-ribose. The intrinsically disordered N-terminal region of DrPARG might be highly flexible. ADP-ribose binding pocket and complex structure, and conformational effects, detailed overview [Cho 2019]
Expression in Deinococcus radiodurans: up-regulated (in the radio-resistant bacterium Deinococcus radiodurans, the PARG homologue, DrPARG, expression is upregulated after radiation damage) [Cho 2019]
Variants in Deinococcus radiodurans: E112A (site-directed mutagenesis, inactive mutant) [Cho 2019]; disruption of DrPARG expression causes accumulation of endogenous poly-ADP-ribose (PAR) and compromises recovery from UV radiation damage. A substitution of Arg268 for the smaller and uncharged side chain of Thr267 than that of arginine disrupts the interaction matrix of Thr267, Asp260, and n ribose' and allows for accommodating the n+1 ADP-ribose [Cho 2019]; T267K (site-directed mutagenesis, the mutant loses its endoglycohydrolase activity but retains the exo activity on poly(ADP-ribose), PAR) [Cho 2019]; T267R (site-directed mutagenesis, the mutant loses its endoglycohydrolase activity but retains the exo activity on poly(ADP-ribose), PAR) [Cho 2019]
pH optimum in Deinococcus radiodurans: 7.5 (assay at) [Cho 2019]
Temperature optimum in Deinococcus radiodurans: 37 °C (assay at) [Cho 2019]
Crystal structure in Deinococcus radiodurans: crystallization of ADP-ribose bound wild-type enzyme and mutant enzymes T267K and T267R, X-ray diffraction structure determination and analysis at 1.97 A resolution, monoclinic crystals with space group P21 [Cho 2019]
Cloning in Deinococcus radiodurans: recombinant expression of wild-type and mutant enzymes [Cho 2019]
Purification in Deinococcus radiodurans: recombinant wild-type and mutant enzymes [Cho 2019]
Names used in Deinococcus radiodurans: DrPARG [Cho 2019]; PARG [Cho 2019]; poly(ADP-ribose)glycohydrolase [Cho 2019]

Protein in Caenorhabditis elegans: parg-1 (Q867X0), parg-2 (Q9N5L4) (parg-1 (Q867X0): isoforms PME-3, expression throughout the life cycle; parg-2 (Q9N5L4): isoforms PME-4, expression throughout the life cycle) [St-Laurent 2007]
Localisation in Caenorhabditis elegans: cytoplasm [St-Laurent 2007]; nucleus [St-Laurent 2007]
Source tissue in Caenorhabditis elegans: head (predominant expression in nerve cells of head and tail) [St-Laurent 2007]; nerve (predominant expression in nerve cells of head and tail) [St-Laurent 2007]; tail (predominant expression in nerve cells of head and tail) [St-Laurent 2007]
Variants in Caenorhabditis elegans: D253N (decrease in catalytic activity) [St-Laurent 2007]; D536N (loss of catalytic activity) [St-Laurent 2007]; E271N (complete loss of catalytic activity) [St-Laurent 2007]; E272N (complete loss of catalytic activity) [St-Laurent 2007]; E554N (decrease in catalytic activity) [St-Laurent 2007]; E555N (loss of catalytic activity) [St-Laurent 2007]; enzyme knock-down by RNAi results in increased radiation sensitivity of worms [St-Laurent 2007]; Y311A (almost complete loss of catalytic activity) [St-Laurent 2007]; Y594A (decrease in catalytic activity) [St-Laurent 2007]
Subunits in Caenorhabditis elegans: x * 55000, SDS-PAGE of His-tagged protein [St-Laurent 2007]; x * 91256, calculated for His-tagged protein, x * 138000, SDS-PAGE of His-tagged protein, enzyme behaves abnormally in SDS-PAGE [St-Laurent 2007]
Molecular weight in Caenorhabditis elegans: 55000 Da (x * 55000, SDS-PAGE of His-tagged protein) [St-Laurent 2007]; 91256 Da (x * 91256, calculated for His-tagged protein, x * 138000, SDS-PAGE of His-tagged protein, enzyme behaves abnormally in SDS-PAGE) [St-Laurent 2007]; 138000 Da (x * 91256, calculated for His-tagged protein, x * 138000, SDS-PAGE of His-tagged protein, enzyme behaves abnormally in SDS-PAGE) [St-Laurent 2007]
Cloning in Caenorhabditis elegans: expression in Escherichia coli as His-tagged protein [St-Laurent 2007]

Protein in Arabidopsis thaliana: studied in [Adams-Phillips 2010, Li 2011]; PARG1 (Q9SKB3) [Zhang 2015]
Natural substrates and products in Arabidopsis thaliana: poly(ADP-ribose) + H2O -> ? [Zhang 2015]
Substrates and products in Arabidopsis thaliana: poly(ADP-ribose) + H2O -> ADP-ribose oligomer + ADP-ribose [Li 2011]; poly(ADP-ribose) + H2O -> ? (PARylated PARP1 substrate) [Zhang 2015]
Function in Arabidopsis thaliana: physiological function (homozygous T-DNA knockout line parg1 seedlings exhibit exaggerated seedling growth inhibition and pigment accumulation in response to elf18 and are hypersensitive to the DNA-damaging agent mitomycin C. Both parg1 and parg2 knockout plants show accelerated onset of disease symptoms when infected with Botrytis cinerea. Cellular levels of ADP-ribose polymer increase after infection with avirulent Pseudomonas syringae pv tomato DC3000 avrRpt2+, and pathogen-dependent changes in the poly(ADP-ribosyl)ation of discrete proteins are also observed) [Adams-Phillips 2010]; malfunction (osmotic (mannitol treatment) or oxidative (methyl viologen treatment) stress reduces germination rates of the mutant parg1-3 seeds compared with wild type seeds. The parg1-3 plants show reduced tolerance to drought (withholding water), osmotic, and oxidative stress, as well as increased levels of cell damage under osmotic and oxidative stress and reduced survival under drought stress when compared with the wild type plants. Stomata of the parg1-3 plants fail to close under drought stress conditions) [Li 2011]; physiological function (Arabidopsis poly(ADP-ribose) glycohydrolase 1 is required for drought, osmotic and oxidative stress responses) [Li 2011]; malfunction (mutation of PARG1 results in increased DNA damage level and enhanced cell death in plants after bleomycin treatment. Inhibition or silencing of PARPs improves abiotic stress tolerance, enhancing resistance to drought, high light, heat and oxidative stresses, and perturbs innate immune responses to microbe-associated molecular patterns such as flg22 and elf18, resulting in a compromised basal defense response. Phenotypic comparison of the loss-of-function mutants of all PARP and PARG genes in Arabidopsis thaliana, overview. Loss-of-PARG1 leads to the transcriptional up-regulation of DNA repair genes and increase of cellular DNA damage level. The parg1 mutants show only yellow instead of green seedlings with reduced fresh weight compared to wild-type. The parg1-4 mutant root is more sensitive to bleomycin than that of wild-type Col-0) [Zhang 2015]; metabolism (poly(ADP-ribosyl)ation is a reversible post-translational modification of proteins, characterized by the addition of poly(ADP-ribose) (PAR) to proteins by poly(ADP-ribose) polymerase (PARP), and removal of PAR by poly(ADP-ribose) glycohydrolase (PARG). Three PARPs and two PARGs have been found in Arabidopsis thaliana. PARG1 and PARG2 play an essential and a minor role, respectively under the same conditions) [Zhang 2015]
Function in Arabidopsis thaliana: physiological function (PARG1 has poly(ADP-ribose) (PAR)-degrading activity and regulates poly(ADP-ribose) level in vivo. PARG1 and PARG2 play an essential and a minor role, respectively under the same conditions. PARG1 expression is induced primarily in root and shoot meristems by bleomycin and induction of PARG1 is dependent on ATM and ATR kinases. PARG1 antagonistically modulates the DNA repair process by preventing the over-induction of DNA repair genes. PARG1 plays a critical role in this process. Roles of PARP1 and PARP2 in DNA damage signaling. Induction of PARG1 gene is ATM- and ATR-dependent and PARG1 represses the transcriptional upregulation of ATM, ATR and SOG1. ATM and ATR are two critical kinases which transduce double and single strand break signals to DNA repair machinery, respectively. They phosphorylate the transcription factor SOG1, which then induces the expression of DNA repair genes) [Zhang 2015]
Expression in Arabidopsis thaliana: up-regulated (PARG1 expression is induced primarily in root and shoot meristems by bleomycin and induction of PARG1 is dependent on ATM and ATR kinases. PARG1 is induced primarily in mitotically active cells) [Zhang 2015]
Localisation in Arabidopsis thaliana: nucleus [Zhang 2015]
Source tissue in Arabidopsis thaliana: PARG1 is induced primarily in mitotically active cells [Zhang 2015]; root apical meristem [Zhang 2015]; seedling [Zhang 2015]; shoot meristem [Zhang 2015]
Variants in Arabidopsis thaliana: E273N (site-directed mutagenesis) [Zhang 2015]
Cloning in Arabidopsis thaliana: gene PARG1, recombinant expression of GST-tagged wild-type and mutant enzymes [Zhang 2015]
Names used in Arabidopsis thaliana: PARG1 [Li 2011, Zhang 2015]; poly(ADP-ribose) glycohydrolase 1 [Li 2011, Zhang 2015]

Protein in Thermomonospora curvata: studied in [Slade 2011, Hassler 2011]; Tcur_1721 (D1AC29) [Hou 2013]
Reaction and mechanism in Thermomonospora curvata: (ADP-ribose)n + H2O = (ADP-ribose)n-1 + ADP-ribose (catalytic mechanism, modelling, overview) [Hou 2013]
Natural substrates and products in Thermomonospora curvata: poly(ADP-D-ribose)n + H2O -> poly(ADP-D-ribose)n-1 + ADP-ribose [Hou 2013]
Substrates and products in Thermomonospora curvata: poly(ADP-ribose) + H2O -> ADP-ribose oligomer + ADP-ribose [Slade 2011]; hydrolysis of glycosidic ribose-ribose bond [Hou 2013]
Inhibitors (-) in Thermomonospora curvata: adenosine diphosphate (hydroxymethyl)-pyrrolidinediol (ADP-HPD) [Hou 2013]
Function in Thermomonospora curvata: enzyme structure-function relationship, computational analysis based on the crystal structure, PDB ID 3SIG, modelling of active site structure and SN2 mechanism catalytic mechanism, overview. The oxocarbenium expected by Dea Slade is a possible transition state but not an intermediate. [Hou 2013]
Variants in Thermomonospora curvata: E114A (the mutant shows about 2% activity compared to the wild type enzyme) [Slade 2011]; E115A (inactive) [Slade 2011]; F227A (inactive) [Slade 2011]; S298K (the mutant shows about 2% activity compared to the wild type enzyme) [Slade 2011]; V226W (the mutant shows about 5% activity compared to the wild type enzyme) [Slade 2011]; the catalytic activity of poly(ADP-ribose) glucohydrolase strongly depends on the two Glu residues in the GGG-X6-8-QEE motif (E114 and E115) [Hassler 2011]
Crystal structure in Thermomonospora curvata: in complexes with ADP-ribose and inhibitor adenosine 5'-diphosphate (hydroxymethyl) pyrrolidinediol [Slade 2011]; reaction mechanism modelling on crystal structure PDB ID 3SIG [Hou 2013]
Cloning in Thermomonospora curvata: expressed in Escherichia coli [Slade 2011]
Names used in Thermomonospora curvata: PARG [Slade 2011, Hassler 2011, Hou 2013]; PAR glycohydrolase [Hassler 2011]

Protein in Tetrahymena thermophila: I6L8L8 [Dunstan 2012]
Reaction and mechanism in Tetrahymena thermophila: (ADP-ribose)n + H2O = (ADP-ribose)n-1 + ADP-ribose (canonical enzyme catalytic mechanism, modelling, overview) [Dunstan 2012]
Natural substrates and products in Tetrahymena thermophila: poly(ADP-D-ribose)n + H2O -> poly(ADP-D-ribose)n-1 + ADP-ribose (the activity is dependent on the conserved glutamate residues) [Dunstan 2012]
Inhibitors (-) in Tetrahymena thermophila: RBPI-3 (a rhodanine-containing mammalian PARG inhibitor, enzyme-inhibitor structure analysis, overview. RBPI-3 binds predominantly via a pi-pi stacking interaction with Tyr296 and the conserved Phe398. To accommodate the binding of RBPI-3, Phe398 moves into the adenosine binding pocket. The RBPI-3 carboxyl moiety occupies a region corresponding to the ADP-ribose alpha-phosphate group and H-bonds to main chain atoms of Lys365 and Gln254. The RBPI-3 di-chlorobenzyl moiety extends into the solvent and is disordered) [Dunstan 2012]
Function in Tetrahymena thermophila: evolution (canonical poly(ADP-ribose) glycohydrolase is a highly conserved protein found in organisms ranging from protozoa to humans, phylogenetic analysis. The full-length enzyme from Tetrahymena thermophila is highly similar to the minimal catalytic region of thhe human enzyme, but it lacks the obvious RS/MTS motif) [Dunstan 2012]; enzyme structure overview [Dunstan 2012]; physiological function (the reversion of poly(ADP-ribosyl)ation is catalysed by poly(ADP-ribose) glycohydrolase, which specifically targets the unique PAR (1''-2') ribose-ribose bonds) [Dunstan 2012]
Subunits in Tetrahymena thermophila: the enzyme structure consists of a macrodomain sandwiched between a large N-terminal accessory domain and a smaller carboxy-terminal extension, structure overview [Dunstan 2012]
Crystal structure in Tetrahymena thermophila: purified recombinant His-tagged enzyme in complex with ADP-ribose or inhibitor RBPI-3, and as selenomethionine-labeled enzyme, sitting drop vapour diffusion method, 15 mg/ml protein is mixed with a 1:1 molar ratio with ADP-ribose, and with an equal volume of a solution containing 0.15 M potassium thiocyanate, 0.1 M Tris, pH 8.5, and 15% PEG 6000, or with 0.2 M potassium bromide, 0.1 M Tris, pH 7.5, and 15% PEG 4000, X-ray diffraction structure determination and analysis at 1.95 A resolution [Dunstan 2012]
Cloning in Tetrahymena thermophila: phylogenetic analysis, expression of wild-type and selenomethionin-labeled enzymes in Escherichia coli strain Rosetta (DE3) [Dunstan 2012]
Purification in Tetrahymena thermophila: recombinant His-tagged wild-type and selenomethionine-labeled enzymes from Escherichia coli strain Rosetta (DE3) by nickel affinity chromatography and gel filtration [Dunstan 2012]
Application in Tetrahymena thermophila: drug development (the protozoan enzyme represents a good model for human PARG and is therefore likely to prove useful in guiding structure-based discovery of new classes of PARG inhibitors) [Dunstan 2012]
Names used in Tetrahymena thermophila: PAR glycohydrolase [Dunstan 2012]; PARG [Dunstan 2012]

Protein in Drosophila melanogaster: studied in [Tulin 2006, Ji 2013]
Natural substrates and products in Drosophila melanogaster: poly(ADP-ribose) polymerase and poly(ADP-ribose) glycohydrolase promote chromatin silencing at least in part by regulating the localization and function of silencing protein SIR2 and possible other nuclear proteins [Tulin 2006]; the enzyme is responsible for the cleavage of poly(ADP-D-ribose) into the single ADP-ribose unit by hydrolyzing the ribose-ribose bonds within the polymer chain [Ji 2013]; poly(ADP-ribosyl)ated-Hrp38 + H2O -> ? [Ji 2013]
Substrates and products in Drosophila melanogaster: the enzyme cannot hydrolyze the bond between terminal ADP-ribose and glutamate residues of automodifed PARP1 [Ji 2013]
Function in Drosophila melanogaster: malfunction (poly(ADP-ribose) glycohydrolase loss-of-function causes increased Hrp38 poly(ADP-ribosyl)ation and also results in the rough-eye phenotype with disrupted ommatidial lattice and and bristles and reduced number of photoreceptor cells. Hrp38 is essential for fly eye development. Parg mutant eye clones have decreased expression level of DE-cadherin with orientation defects, which is reminiscent of DE-cadherin mutant eye phenotype. The Parg mutant eye accumulates a large amount of poly(ADP-ribose)) [Ji 2013]; physiological function (the enzyme activity regulates cellular poly(ADP-ribose) level. Since the enzyme cannot cleave the terminal ADP-ribose unit at the protein bound to glutamate residues, the residual activities of MacroD2 and TARG1 may contribute to the accumulation of poly(ADP-D-ribose)in the Parg knockout animals) [Ji 2013]
Source tissue in Drosophila melanogaster: eye [Ji 2013]
Variants in Drosophila melanogaster: decrease or loss of enzyme expression by partial gene deletion or RNA results in mislocalization and hypermodification of silencing protein SIR2 [Tulin 2006]
Cloning in Drosophila melanogaster: fusion to enhanced green fluorescent protein and expression in Drosophila melanogaster [Tulin 2006]
Names used in Drosophila melanogaster: PARG [Ji 2013]

Protein in Trypanosoma cruzi: PARG (Q0PW90) [Vilchez Larrea 2013]
Natural substrates and products in Trypanosoma cruzi: poly(ADP-D-ribose)n + H2O -> poly(ADP-D-ribose)n-1 + ADP-ribose [Vilchez Larrea 2013]
Inhibitors (-) in Trypanosoma cruzi: 6,9-diamino-2-ethoxyacridine lactate [Vilchez Larrea 2013]; adenosine diphosphate (hydroxymethyl) pyrrolidinediol [Vilchez Larrea 2013]
Function in Trypanosoma cruzi: evolution (conservation of key residues involved in the catalytic process) [Vilchez Larrea 2013]; malfunction (lack of poly(ADPribose) glycohydrolase activity in Vero and A549 host cells, achieved by chemical inhibition or iRNA, produces the reduction of the percentage of infected cells as well as the number of amastigotes per cell and trypomastigotes released, leading to a nearly complete abrogation of the infection process) [Vilchez Larrea 2013]; physiological function (poly(ADP-ribose) glycohydrolase (PARG) represents the main poly(ADP-D-ribose) hydrolyzing activity in the cell to ADP-ribose units. The enzyme is crucial for Trypanosoma cruzi infection cycle in the human host cell. Both, Trypanosoma cruzi and the human host, poly(ADP-ribose) glycohydrolase activities are important players in the life cycle of Trypanosoma cruzi) [Vilchez Larrea 2013]
Localisation in Trypanosoma cruzi: nucleus (the enzyme is localized in the nucleus independently of the presence of DNA damage or cell cycle stage) [Vilchez Larrea 2013]
Source tissue in Trypanosoma cruzi: epimastigote (the enzyme is expressed in a life stage-dependant manner) [Vilchez Larrea 2013]
Application in Trypanosoma cruzi: medicine (the enzyme is a promising therapeutic target for the treatment of Chagas' disease) [Vilchez Larrea 2013]; pharmacology (the enzyme is a promising therapeutic target for the treatment of Chagas' disease) [Vilchez Larrea 2013]

Protein in Fusarium oxysporum f. sp. lycopersici: A0A0D2XPQ9 [Araiza-Cervantes 2018]
Function in Fusarium oxysporum f. sp. lycopersici: malfunction (the wild-type strain with or without H2O2 shows no evident changes in the randomly amplified polymorphic DNA, RAPD, pattern. The mutant DELTAparg strain, in the presence of H2O2, exhibits a reduced pattern, suggesting that DNA is damaged in this strain and repair is impaired. No morphological differences in color, growth rate or morphology are observed for the mutant strain on solid medium as compared with the wild-type strain) [Araiza-Cervantes 2018]; physiological function (degradation of poly(ADP-ribose), PAR, is catalyzed by poly(ADP-ribose) glycohydrolase (PARG) by endo- and exoglycosidase reactions that release products of variable length and ADPribose monomers. The poly(ADP-ribosyl) glycohydrolase, PARG, protein of Fusarium oxysporum f. sp. lycopersici is involved in DNA repair and does not act in pathogenicity as an effector. The organism encodes for only one PARG enzyme, and this is responsible for the total cellular PARG activity) [Araiza-Cervantes 2018]
Source tissue in Fusarium oxysporum f. sp. lycopersici: tomato seedlings of non-resistant Money-maker cultivar plants are inoculated with wild-type and DELTAparg mutant [Araiza-Cervantes 2018]; mycelium [Araiza-Cervantes 2018]
Variants in Fusarium oxysporum f. sp. lycopersici: construction of a DELTAparg deletion mutant. The mutant DELTAparg strain, in the presence of H2O2, exhibits a reduced randomly amplified polymorphic DNA (RAPD) pattern, suggesting that DNA is damaged in this strain and repair is impaired [Araiza-Cervantes 2018]
Cloning in Fusarium oxysporum f. sp. lycopersici: cloning from genomic DNA, DNA and amino acid sequence determination and analysis, recombinant expression of His6-tagged enzyme in Escherichia coli strain BL21(DE3), quantitative RT-PCR expression analysis [Araiza-Cervantes 2018]
Purification in Fusarium oxysporum f. sp. lycopersici: recombinant His6-tagged enzyme from Escherichia coli strain BL21(DE3) by nickel affinity chromatography [Araiza-Cervantes 2018]
Names used in Fusarium oxysporum f. sp. lycopersici: FOXG_05947 [Araiza-Cervantes 2018]; PARG [Araiza-Cervantes 2018]; poly(ADP-ribosyl) glycohydrolase [Araiza-Cervantes 2018]

References:
[Maruta 1991] Maruta, H.; Inageda, K.; Aoki, T.; Nishina, H.; Tanuma, S.I. Characterization of two forms of poly(ADP-ribose) glycohydrolase in guniea pig liver (1991), Biochemistry, 30, 5907-5912.
[Tanuma 1986] Tanuma, S.i.; Kawashima, K.; Endo, H. Purification and properties of an (ADP-ribose)n glycohydrolase from guinea pig liver nuclei (1986), J. Biol. Chem., 261, 965-969.
[Tavassoli 1983] Tavassoli, M.; Tavassoli, M.H.; Shall, S. Isolation and purification of poly(ADP-ribose) glycohydrolase from pig thymus (1983), Eur. J. Biochem., 135, 449-455.
[Abe 1996] Abe, H.; Tanuma, S. Properties of poly(ADP-ribose) glycohydrolase purified from pig testis nuclei (1996), Arch. Biochem. Biophys., 336, 139-146.
[St-Laurent 2007] St-Laurent, J.F.; Gagnon, S.N.; Dequen, F.; Hardy, I.; Desnoyers, S. Altered DNA damage response in Caenorhabditis elegans with impaired poly(ADP-ribose) glycohydrolases genes expression (2007), DNA Repair, 6, 329-343.
[Tulin 2006] Tulin, A.; Naumova, N.M.; Menon, A.K.; Spradling, A.C. Drosophila poly(ADP-ribose) glycohydrolase mediates chromatin structure and SIR2-dependent silencing (2006), Genetics, 172, 363-371.
[Adams-Phillips 2010] Adams-Phillips, L.; Briggs, A.G.; Bent, A.F. Disruption of poly(ADP-ribosyl)ation mechanisms alters responses of Arabidopsis to biotic stress (2010), Plant Physiol., 152, 267-280.
[Slade 2011] Slade, D.; Dunstan, M.; Barkauskaite, E.; Weston, R.; Lafite, P.; Dixon, N.; Ahel, M.; Leys, D.; Ahel, I. The structure and catalytic mechanism of a poly(ADP-ribose) glycohydrolase (2011), Nature, 477, 616-622.
[Li 2011] Li, G.; Nasar, V.; Yang, Y.; Li, W.; Liu, B.; Sun, L.; Li, D.; Song, F. Arabidopsis poly(ADP-ribose) glycohydrolase 1 is required for drought, osmotic and oxidative stress responses (2011), Plant Sci., 180, 283-291.
[Hassler 2011] Hassler, M.; Jankevicius, G.; Ladurner, A.G. PARG: A macrodomain in disguise (2011), Structure, 19, 1351-1353.
[Ji 2013] Ji, Y.; Jarnik, M.; Tulin, A.V. Poly(ADP-ribose) glycohydrolase and poly(ADP-ribose)-interacting protein Hrp38 regulate pattern formation during Drosophila eye development (2013), Gene, 526, 187-194.
[Hou 2013] Hou, Q.; Hu, X.; Sheng, X.; Liu, Y.; Liu, C. Theoretical study on the degradation of ADP-ribose polymer catalyzed by poly(ADP-ribose) glycohydrolase (2013), J. Mol. Graph. Model., 42, 26-31.
[Dunstan 2012] Dunstan, M.S.; Barkauskaite, E.; Lafite, P.; Knezevic, C.E.; Brassington, A.; Ahel, M.; Hergenrother, P.J.; Leys, D.; Ahel, I. Structure and mechanism of a canonical poly(ADP-ribose) glycohydrolase (2012), Nat. Commun., 3, 878.
[Vilchez Larrea 2013] Vilchez Larrea, S.C.; Schlesinger, M.; Kevorkian, M.L.; Flawia, M.M.; Alonso, G.D.; Fernandez Villamil, S.H. Host cell poly(ADP-ribose) glycohydrolase is crucial for Trypanosoma cruzi infection cycle (2013), PLoS ONE, 8, e67356.
[Araiza-Cervantes 2018] Araiza-Cervantes, C.; Meza-Carmen, V.; Martinez-Cadena, G.; Roncero, M.; Reyna-Lopez, G.; Franco, B. Biochemical and genetic analysis of a unique poly(ADP-ribosyl) glycohydrolase (PARG) of the pathogenic fungus Fusarium oxysporum f. sp. lycopersici (2018), Antonie Van Leeuwenhoek, 111, 285-295 .
[Cho 2019] Cho, C.C.; Chien, C.Y.; Chiu, Y.C.; Lin, M.H.; Hsu, C.H. Structural and biochemical evidence supporting poly ADP-ribosylation in the bacterium Deinococcus radiodurans (2019), Nat. Commun., 10, 1491 .
[Zhang 2015] Zhang, H.; Gu, Z.; Wu, Q.; Yang, L.; Liu, C.; Ma, H.; Xia, Y.; Ge, X. Arabidopsis PARG1 is the key factor promoting cell survival among the enzymes regulating post-translational poly(ADP-ribosyl)ation (2015), Sci. Rep., 5, 15892 .